Possible Homo sapiens genes, matched automatically to the figure's text: AIR, IL33, STAT3, NLRP3

Caption: Interaction between inflammatory response and alveolar epithelial cell injury. When the lungs are invaded by endogenous or exogenous factors, alveolar macrophages trigger inflammation, releasing cytokines like tumor necrosis factor-α (TNF-α), interleukin (IL)-1β (IL-1β), and IL-6. Prolonged inflammatory responses lead to the production of various reactive oxygen species (ROS). Damaged alveolar type 2 (AT2) epithelial cells exacerbate the release of inflammatory mediators and ROS by activating the NF-κB and WNT/β-catenin signaling pathways, recruiting more pro-inflammatory cells and worsening extracellular matrix deposition. The WNT/β-catenin pathway induces IL-1β and IL-6 in AECs, while IL-17A promotes epithelial-mesenchymal transition (EMT) through STAT3 signaling pathway
Paper: Alveolar epithelial cell dysfunction and epithelial-mesenchymal transition in pulmonary fibrosis pathogenesis. Caopei Zheng, et al. Front Mol Biosci. 2025;12(NA). PMC12058482, F1
Pathway figure: Interaction between inflammatory response and alveolar epithelial cell injury
